A KEGG ortholog group

Reactions catalysed
* CMP-N-acetylneuraminate + Thomsen-Friedenreich antigen <=> CMP + Sialyl T antigen (R05913)
* CMP-N-acetylneuraminate + GM1 <=> CMP + GD1a (R05942)
* CMP-N-acetylneuraminate + GD1b <=> CMP + GT1b (R05949)
* CMP-N-acetylneuraminate + Asialo-GM1 <=> CMP + GM1b (R05957)
* CMP-N-acetylneuraminate + Galactosylgloboside <=> CMP + Monosialylgalactosylgloboside (R05967)

Pathways
* Mucin type O-glycan biosynthesis (map00512)
* Glycosaminoglycan biosynthesis - keratan sulfate (map00533)
* Glycosphingolipid biosynthesis - globo and isoglobo series (map00603)
* Glycosphingolipid biosynthesis - ganglio series (map00604)
* Metabolic pathways (map01100)

Functional classification
* KEGG Orthology (KO) > Brite Hierarchies > Protein families: metabolism > Glycosyltransferases
* Enzymes > 2. Transferases > 2.4  Glycosyltransferases > 2.4.3  Sialyltransferases > 2.4.3.2  beta-D-galactosyl-(1->3)-N-acetyl-beta-D-galactosaminide alpha-2,3-sialyltransferase
* Enzymes > 2. Transferases > 2.4  Glycosyltransferases > 2.4.3  Sialyltransferases > 2.4.3.4  beta-galactoside alpha-2,3-sialyltransferase
* Glycosyltransferases > Terminal extension > Sialyltransferase
* Glycosyltransferase reactions [br08203.html] > Sialyltransferase reactions

The ortholog described above: beta-galactoside alpha-2,3-sialyltransferase (sialyltransferase 4B)
KEGG ortholog K03368
Symbol: ST3GAL2
EC: 2.4.3.2, 2.4.3.4

Genes in model organisms
* Homo sapiens (human): ST3GAL2
* Mus musculus (house mouse): St3gal2
* Rattus norvegicus (rat): St3gal2
* Danio rerio (zebrafish): st3gal2

Cross-references
* GO: 0003836
* CAZy: GT29

References
* Lee YC et al. Cloning and expression of cDNA for a new type of Gal beta 1,3GalNAc alpha 2,3-sialyltransferase. J Biol Chem 269:10028-33 (1994) PMID:8144500
